Biomass in Blattabacterium cuenoti
Subsystem of Ponce-de-Léon2013 - Genome scale metabolic model for Blattabacterium cuenoti (iMP240) (BioModels MODEL1311070000), a genome-scale metabolic model of Blattabacterium cuenoti. It holds 1 reaction.

1. BiomassBge
   0.000223 2-Demethylmenaquinol 8_C50H72O2 + 0.000223 5-Methyltetrahydrofolate_C20H24N7O6 + 0.488 L-Alanine_C3H7NO2 + 0.000223 S-Adenosyl-L-methionine_C15H23N6O5S + 0.00467 AMP_C10H12N5O7P + 0.281 L-Arginine_C6H15N4O2 + 0.229 L-Asparagine_C4H8N2O3 + 0.229 L-Aspartate_C4H6NO4 + 45.7318 ATP_C10H12N5O13P3 + 6e-06 Coenzyme A_C21H32N7O16P3S + 0.126 CTP_C9H12N3O14P3 + 0.087 L-Cysteine_C3H7NO2S + 0.0365 dATP_C10H12N5O12P3 + 0.0135 dCTP_C9H12N3O13P3 + 0.0135 dGTP_C10H12N5O13P3 + 0.0365 dTTP_C10H13N2O14P3 + 1e-05 Flavin adenine dinucleotide oxidized_C27H31N9O15P2 + 0.006715 Fe2+_Fe + 0.25 L-Glutamine_C5H10N2O3 + 0.25 L-Glutamate_C5H8NO4 + 0.582 Glycine_C2H5NO2 + 0.203 GTP_C10H12N5O14P3 + 45.5608 H2O_H2O + 0.09 L-Histidine_C6H9N3O2 + 0.276 L-Isoleucine_C6H13NO2 + 0.18569 potassium_K + 0.428 L-Leucine_C6H13NO2 + 0.326 L-Lysine_C6H15N2O2 + 0.146 L-Methionine_C5H11NO2S + 0.008253 magnesium + 0.000223 Menaquinol 8_C51H74O2 + 0.002 Sodium_Na + 0.00215 Nicotinamide adenine dinucleotide_C21H26N7O14P2 + 5e-05 Nicotinamide adenine dinucleotide - reduced_C21H27N7O14P2 + 0.00013 Nicotinamide adenine dinucleotide phosphate_C21H25N7O17P3 + 0.0004 Nicotinamide adenine dinucleotide phosphate - reduced_C21H26N7O17P3 + 0.013894 two linked disacharide pentapeptide murein units (uncrosslinked, middle of chain)_C77H117N15O40 + 0.031798 phosphatidylethanolamine (didodecanoyl, n-C12:0)_C29H58N1O8P1 + 0.031798 phosphatidylethanolamine (dihexadecanoyl, n-C16:0)_C37H74N1O8P1 + 0.176 L-Phenylalanine_C9H11NO2 + 0.21 L-Proline_C5H9NO2 + 0.035 Putrescine_C4H14N2 + 0.000223 Pyridoxal 5'apos-phosphate_C8H8NO6P + 0.205 L-Serine_C3H7NO3 + 0.000223 Siroheme + 0.000223 5,6,7,8-Tetrahydrofolate_C19H21N7O6 + 0.000223 Thiamine diphosphate_C12H16N4O7P2S + 0.241 L-Threonine_C4H9NO3 + 0.054 L-Tryptophan_C11H12N2O2 + 0.131 L-Tyrosine_C9H11NO3 + 5.5e-05 Undecaprenyl diphosphate_C55H89O7P2 + 0.136 UTP_C9H11N2O15P3 + 0.402 L-Valine_C5H11NO2 → 45.5608 ADP_C10H12N5O10P2 + 45.5603 H+_H + 45.5628 Phosphate_HO4P + 0.7302 Diphosphate_HO7P2  (cytosol)